Reaction: (S)-malate:NAD+ oxidoreductase (decarboxylating)
KEGG reaction R00214

Equation:
(S)-Malate + NAD+ <=> Pyruvate + CO2 + NADH + H+

Compounds:
  NAD+ (C00003, C21H28N7O14P2)
  NADH (C00004, C21H29N7O14P2)
  CO2 (C00011, CO2)
  Pyruvate (C00022, C3H4O3)
  H+ (C00080, H)
  (S)-Malate (C00149, C4H6O5)

Substrate-product pairs:
  NAD+ / NADH (RC00001)
  Pyruvate / (S)-Malate (RC00105)

Pathways:
  Pyruvate metabolism (map00620)
  Carbon fixation by Calvin cycle (map00710)
  Metabolic pathways (map01100)
  Microbial metabolism in diverse environments (map01120)
  Carbon metabolism (map01200)

Modules:
  C4-dicarboxylic acid cycle, NAD - malic enzyme type (M00171)

Enzymes:
  malate dehydrogenase (oxaloacetate-decarboxylating) (EC 1.1.1.38)
  malate dehydrogenase (decarboxylating) (EC 1.1.1.39)

Orthologs:
  malate dehydrogenase (oxaloacetate-decarboxylating) (ME2, sfcA, K00027): human ME2; budding yeast MAE1; E. coli maeA
  malate dehydrogenase (decarboxylating) (K00028): Arabidopsis NAD-ME1, NAD-ME2

Cross-references:
  RHEA: 12656
